Candidate Homo sapiens genes, from OCR of the figure and alias matching: APC, SFRP1, DKK1, CTNNB1
Candidate Mus musculus genes, from OCR of the figure and alias matching: Apc, Sfrp1, Dkk1, Ctnnb1

Caption: Proposed model of the temporal contributions of Wnt ligands and β-catenin to α-galactosylceramide (α-GalCer)-induced interferon gamma (IFN-γ) and IL-4 responses by liver natural killer T (NKT) cells. (A) Wnt production by myeloid cells and Wnt/β-catenin signaling negatively regulate early IFN-γ expression by NKT cells during α-GalCer challenge. Within hours after α-GalCer exposure, Wnt ligand expression in the liver environment is largely suppressed. This is accompanied by increased expression of endogenous Wnt signaling inhibitors such as Dkk1 and Sfrp1, as well as suppression of Tcf/Lef-driven transcriptional activity. Suppression of Wnt/β-catenin signaling favors IFN-γ expression by NKT cells, which is partially supported by β-catenin-independent signaling events driven by Wnt ligands originating largely from non-myeloid cells. (B) β-catenin activity contributes to IL-4 expression by liver NKT cells independent of Wnt ligand production, at least during the first 6 h analyzed in the mouse model utilized here. While NKT cells are, in principle, equipped with the signaling machinery required to relay Wnt signaling via β-catenin-dependent and -independent pathways as depicted in this model, direct experimental evidence for contributions of these molecular networks in NKT cells is pending. Moreover, it is important to emphasize that the effects of Wnt pathway perturbation on NKT cell cytokine responses may also result from indirect effects of Wnt ligands on other cells, such as antigen-presenting cells (APCs), NK cells, and hepatocytes.
Paper: Temporal Regulation of Natural Killer T Cell Interferon Gamma Responses by β-Catenin-Dependent and -Independent Wnt Signaling. Jessica C. Kling, et al. Front Immunol. 2018;9:483. PMC5864864, F7
Pathway figure: Proposed model of the temporal contributions of Wnt ligands and Beta-catenin to Alpha-galactosylceramide (Alpha-GalCer)-induced interferon gamma (IFNG) and IL-4 responses by liver natural killer T (NKT) cells
